N-Acetyl-leu-leu-tyr-amide
KEGG compound C11297
Also called: NAc-LLY-amide

Properties:
* Formula: C23H36N4O5
* Exact mass: 448.2686
* Mol weight: 448.5557

Cross-references:
* PubChem: 13472
* ChEBI: 7192
* NIKKAJI: J2.773.647E
